Pathway figure: Sodium butyrate enhances sorafenib-induced ferroptosis and immunogenic cell death by modulating IRF2-Oasl2-cGAS pathway in colorectal cancer
Paper: Sodium butyrate enhances sorafenib-induced ferroptosis and immunogenic cell death by modulating IRF2-Oasl2-cGAS pathway in colorectal cancer. Ying Xiang, et al. Mater Today Bio. 2025 Dec;35(NA). PMC12639863, S1
Text mining of the figure suggests these Homo sapiens genes: IFNG, GZMB, STING1, IRF2, CGAS, ATP8A2, HMGB1

Caption: Diagrammatic illustration of LipNaB@Sor's antitumor immunological mechanism targeting the IRF2/Oasl2/cGAS pathway
